DNA Replication

Organism: Plasmodium falciparum 3D7
Source: Malaria Parasite Metabolic Pathways (MPMP)

Category: Genetic Information Processing > Replication

Roles in the map and the genes that fill them:
- ATPase, putative: PF3D7_1112600
- DNA ligase (EC 6.5.1.1): PF3D7_1304100 (DNA ligase I)
- DNA ligase 3: PF3D7_1322300 (brct domain-containing protein, putative)
- DNA polymerase (Pol d) (EC 2.7.7.7): PF3D7_1017000 (DNA polymerase delta catalytic subunit)
- DNA polymerase (Pola) (EC 2.7.7.7): PF3D7_0411900 (DNA polymerase alpha); PF3D7_1463300 (DNA polymerase alpha subunit B, putative)
- DNA polymerase (Pole) (EC 2.7.7.7): PF3D7_0630300 (DNA polymerase epsilon catalytic subunit A, putative)
- DNA polymerase delta small subunit, putative (EC 2.7.7.7): PF3D7_0308000
- DNA polymerase epsilon subunit B, putative (EC 2.7.7.7): PF3D7_1234300
- DNA primase (EC 2.7.7.6): PF3D7_0910900 (DNA primase large subunit, putative); PF3D7_1438700 (DNA primase small subunit)
- DNA replication ATP-dependent helicase/nuclease dna2, putative (EC 3.6.4.12): PF3D7_1106700
- GINS: PF3D7_0317400 (DNA replication complex gins protein, putative); PF3D7_1303900 (GINS complex, subunit Psf3)
- Helicase (EC 3.6.4.13): PF3D7_0216000 (DEAD/DEAH box helicase, putative); PF3D7_0310500 (DEAD box helicase, putative)
- Helicase (EC 3.6.4.12): PF3D7_0514100 (ATP-dependent DNA helicase UvrD); PF3D7_0604600 (DNA helicase, putative); PF3D7_0918600 (ATP-dependent DNA helicase Q1; bloom protein homolog); PF3D7_1211300 (DNA helicase MCM8, putative); PF3D7_1324500 (DEAD box helicase, putative); PF3D7_1357500 (DNA helicase, putative); PF3D7_1429900 (ADP-dependent DNA helicase RecQ)
- helicase (EC 3.6.4.12): PF3D7_1362200 (RuvB-like helicase 3)
- mcl1 domain-containing protein: PF3D7_1305000 (MCL1 domain-containing protein, putative)
- Proliferating cell nuclear antigen: PF3D7_1226600 (proliferating cell nuclear antigen 2)
- Proliferating cell nuclear antigen 1: PF3D7_1361900 (proliferating cell nuclear antigen 1)
- Replication factor-C: PF3D7_0218000 (replication factor C subunit 2, putative); PF3D7_0219600 (replication factor c subunit 1); PF3D7_1111100 (replication factor C subunit 5, putative); PF3D7_1241700 (replication factor C subunit 4, putative)
- replication termination factor: PF3D7_0926900 (replication termination factor, putative)
- Ribonuclease HI/HII (EC 3.1.26.4): PF3D7_0623900 (ribonuclease H2 subunit A, putative); PF3D7_0915200 (ribonuclease H2 subunit C, putative)
- Ribonuclease HI/HII: PF3D7_1435100 (ribonuclease H2 subunit B, putative)
- Single-stranded Binding proteins: PF3D7_0508800 (single-stranded DNA-binding protein)
- single-stranded DNA-binding protein, putative: PF3D7_0520400
- Sliding clamp: PF3D7_1361900 (proliferating cell nuclear antigen 1)
- Topoisomerase I (EC 5.99.1.2): PF3D7_0510500 (topoisomerase I)
- Topoisomerase II (EC 5.6.2.2): PF3D7_1433500 (DNA topoisomerase 2)
- Topoisomerase III (EC 5.6.2.1): PF3D7_1347100 (DNA topoisomerase 3)
- Topoisomerase IV: PF3D7_1365600 (DNA topoisomerase 6 subunit b, putative)
- 'Winged helix' DNA-binding domain: PF3D7_1120600 (ddrgk domain-containing protein, putative)
